Osbp2, oxysterol binding protein 2 (Mus musculus)
=================================================

Lipid-related gene in the LIPID MAPS Proteome Database (LMP002711). Gene ID 74309. UniProt Q5QNQ6.

Synonyms: 1700095P05Rik; C630001G20Rik; Gm244; ORP-4; OSBPL1
Alternate names: oxysterol-binding protein 2
Map Location: 11 A1 11
Summary: The protein encoded by this gene belongs to the oxysterol-binding protein-related family of proteins, which are defined by a C-terminal sterol domain with a highly conserved EQVSHHPP motif. Oxysterols are oxygenated derivatives of cholesterol that are involved in mechanisms that include apoptosis, cholesterol homeostasis, lipid trafficking and cell differentiation. This protein is selectively expressed at high levels in the brain and testis. Within the testis, the mRNA is localized to postmeiotic germ cells, including spermatids and spermatozoa, but is not detectable in somatic cells. Mice homozygous mutant for a targeted deletion in this gene do not exhibit overt developmental phenotypes but are male sterile. Females display normal fertility. Alternative splicing results in multiple transcript variants. [provided by RefSeq, Oct 2014]
Function: Binds 7-ketocholesterol. {ECO:0000250}.
Similarity: Belongs to the OSBP family. {ECO:0000305}.
Similarity: Contains 1 PH domain. {ECO:0000255 PROSITE- ProRule:PRU00145}.
Subcellular Location: Membrane {ECO:0000250}; Peripheral membrane protein {ECO:0000250}.
GO function: cholesterol binding (IEA)
GO process: lipid transport (IEA)
GO component: membrane (IEA)
Domains: Oxysterol-binding protein; Oxysterol-binding protein, conserved site; Pleckstrin homology domain; Pleckstrin homology-like domain